Organism: Arabidopsis thaliana
Source: PlantGSEA

Genes (228):
ABR1, AGC2-1, AGD13, AGL24, AGL48, AGL65, AGL76, AGL99, AIF1, ALE2, ARF10, ARI16, ARI9, AT1G11340, AT1G14200, AT1G14260, AT1G26970, AT1G49230, AT1G51820, AT1G51890, AT1G53550, AT1G56720, AT1G61860, AT1G64380, AT1G64620,
AT1G66880, AT1G68820, AT1G72350, AT1G74990, AT1G77640, AT1G77770, AT2G02780, AT2G11200, AT2G14835, AT2G15580, AT2G17020, AT2G20470, AT2G21680, AT2G23450, AT2G24230, AT2G27310, AT2G33200, AT2G37950, AT2G40200, AT2G43140, AT2G43260, AT2G43270, AT2G44030, AT2G44580, AT3G05400,
AT3G07070, AT3G07940, AT3G08870, AT3G09010, AT3G11110, AT3G16280, AT3G26920, AT3G28690, AT3G46070, AT3G46080, AT3G46160, AT3G47160, AT3G49480, AT3G52440, AT3G53600, AT3G58820, AT3G61950, AT4G11770, AT4G13620, AT4G15975, AT4G18950, AT4G22250, AT4G26580, AT4G29450, AT4G39110,
AT5G01070, AT5G03510, AT5G11400, AT5G16500, AT5G35380, AT5G37790, AT5G38210, AT5G38250, AT5G38890, AT5G39030, AT5G42910, AT5G43410, AT5G45290, AT5G52020, AT5G55560, AT5G55690, AT5G56370, AT5G56460, AT5G57950, AT5G59660, AT5G62510, AT5G62860, AT5G62910, AT5G65850, ATMAP4K ALPHA1,
AUR2, B120, BAM1, BHLH101, bHLH121, BHLH92, BIR1, BPEp, BSK10, bZIP7, cdc2cAt, CDKD1;3, CKI1, CPK28, CPK32, CRC, CRK22, CRK3, CRK30, CRK38, CRN, CUL3, DEAR3, DPA4, DRIP2,
EMS1, EOL1, ERF11, ERF4, ERF5, ERF53, FBS2, FLC, FLS2, GATA19, GATA2, GATA20, GBF2, HB17, HB51, HB53, HFR1, HSFA2, IDD4, JAG, KNAT2, LECRKA4.2, LRR XI-23, LYK2, LYK3,
MAPKKK13, MAPKKK14, MAPKKK19, MAPKKK5, MAX2, MEE39, MGP, MP, MYB108, MYB115, MYB15, MYB34, MYB54, MYB57, MYB63, MYB67, MYB7, MYB78, MYB89, MYB95, NAC019, NAC032, NAC046, NAC047, NAC062,
NAC096, NAC3, NF-YA10, NF-YB10, NF-YC11, NF-YC3, NF-YC6, NPR3, OBP1, ORA47, PC-MYB1, PDF2, PEPR2, PEX10, PHYA, PID2, PIF3, PIL6, PPCK2, PUB19, RAP2.6, Rap2.6L, RD26, RKL1, RLK,
RPN1A, RPT5A, RPT6A, RRTF1, S6K2, SCR, SEP2, SEP3, SERK2, SERK5, SIP4, SK9, SPL3, SRF5, STZ, TFIIIA, UGT85A3, WRKY2, WRKY28, WRKY35, WRKY40, WRKY42, WRKY48, XBAT34, ZAT6,
ZCF61, ZFP7, ZIM

DBM-upregulated by 8hr responsive signal tranduction components (protein kinases, transcription factors, and 26S proteasome components (TableS2b PubmedID:18400103)

Gene set: EHLTING_BDM_8H_UP
Background Plants are exposed to attack from a large variety of herbivores. Feeding insects can induce substantial changes of the host plant transcriptome. Arabidopsis thaliana has been established as a relevant system for the discovery of genes associated with response to herbivory, including genes for specialized (i.e. secondary) metabolism as well as genes involved in plant-insect defence signalling.Results Using a 70-mer oligonulceotide microarray covering 26,090 gene-specific elements, we monitored changes of the Arabidopsis leaf transcriptome in response to feeding by diamond back moth (DBM; Plutella xylostella) larvae. Analysis of samples from a time course of one hour to 24 hours following onset of DBM feeding revealed almost three thousand (2,881) array elements (including 2,671 genes with AGI annotations) that were differentially expressed (>2-fold; p[t-test] < 0.05) of which 1,686 also changed more than twofold in expression between at least two time points of the time course with p(ANOVA) < 0.05. While the majority of these transcripts were up-regulated within 8 h upon onset of insect feeding relative to untreated controls, cluster analysis identified several distinct temporal patterns of transcriptome changes. Many of the DBM-induced genes fall into ontology groups annotated as stress response, secondary metabolism and signalling. Among DBM-induced genes associated with plant signal molecules or phytohormones, genes associated with octadecanoid signalling were clearly overrepresented. We identified a substantial number of differentially expressed genes associated with signal transduction in response to DBM feeding, and we compared there expression profiles with those of previously reported transcriptome responses induced by other insect herbivores, specifically Pieris rapae, Frankliniella occidentalis, Bemisia tabaci,Myzus persicae, and Brevicoryne brassicae. Conclusion Arabidopsis responds to feeding DBM larvae with a drastic reprogramming of the transcriptome, which has considerable overlap with the response induced by other insect herbivores. Based on a meta-analysis of microarray Data we identified groups of transcription factors that are either affected by NA forms of biotic or abiotic stress including DBM feeding or, alternatively, were responsive to DBM herbivory but not to most other forms of stress
Authors: Liming Lai and Xijin Ge
Collection: Literature
